enabled by CHD1 Scer
GO-CAM causal activity model. Organism: Saccharomyces cerevisiae S288C.

Activities:
1. ATP-dependent chromatin remodeler activity, enabled by CHD1 [direct assay: PMID 33174727]
   part of: chromatin remodeling [PMID 33174727]

Gene products: CHD1